S-hexadecanoyl-L-cysteinyl-[protein] (cpd42085) in ModelSEED biochemistry

Formed in:
- Palmitoyl-CoA + L-cysteinyl-[protein] <=> CoA + S-hexadecanoyl-L-cysteinyl-[protein] (rxn50535)
Consumed in:
- H2O + S-hexadecanoyl-L-cysteinyl-[protein] <=> H+ + Palmitate + L-cysteinyl-[protein] (rxn49267)